One subsystem of Bordbar2011_TissueSpecific-Hepatocyte_MetabolicNetwork (BioModels MODEL1111070001), a genome-scale metabolic model of Homo sapiens: 12 reactions and 9 genes.

1. alphaketobutyrate dehydrogenase (mitochondrial)
   2-Oxobutanoate + CoA + NAD+ → CO2 + NADH + Propanoyl-CoA (C3:0CoA)  (mitochondrion)

2. aspartate transaminase, mitochondrial
   3-Sulfino-L-alanine + 2-Oxoglutarate → L-Glutamate + 3-Sulfinylpyruvate  (mitochondrion)
   Genes: NM_002080.2

3. non-enzymatic reaction, mitochondrial
   H2O + 3-Sulfinylpyruvate → 2 H+ + Pyruvate + Sulfite  (mitochondrion)

4. cystathionine b-synthase, EC 4.2.1.22
   L-Homocysteine + L-Serine → L-Cystathionine + H2O  (cytoplasm)
   Genes: NM_000071.1

5. aspartate transaminase
   3-Sulfino-L-alanine + 2-Oxoglutarate → L-Glutamate + 3-Sulfinylpyruvate  (cytoplasm)
   Genes: NM_002079.1

6. aspartate transaminase
   2-Oxoglutarate + L-Cysteine ⇌ L-Glutamate + Mercaptopyruvate  (cytoplasm)
   Genes: NM_002079.1

7. glutamate-cysteine ligase
   ATP + L-Cysteine + L-Glutamate → ADP + gamma-L-Glutamyl-L-cysteine + H+ + Phosphate  (cytoplasm)
   Genes: NM_001498.2 and NM_002061.2

8. 3-mercaptopyruvate sulfurtransferase, EC 2.8.1.2
   Mercaptopyruvate + Sulfite → Pyruvate + Thiosulfate  (cytoplasm)
   Genes: NM_001013436.1 or NM_001013440.1 or NM_021126.4

9. non-enzymatic reaction
   H2O + 3-Sulfinylpyruvate → 2 H+ + Pyruvate + Sulfite  (cytoplasm)

10. cysteine dioxygenase
   L-Cysteine + O2 → 3-Sulfino-L-alanine  (cytoplasm)
   Genes: NM_001801.2

11. Glutathione:cystine oxidoreductase, EC 1.8.4.4
   L-Cystine + 2 Reduced glutathione ⇌ 2 L-Cysteine + Oxidized glutathione  (cytoplasm)

12. cystine reductase (NADH)
   2 L-Cysteine + NAD+ ⇌ L-Cystine + H+ + NADH  (cytoplasm)

Genes: NM_002079.1, NM_002080.2, NM_001801.2, NM_000071.1, NM_001498.2, NM_002061.2, NM_001013436.1, NM_001013440.1, NM_021126.4

Subsystem: Cysteine Metabolism